Pathway figure: Schematic representation of the effect of S3I-201 in obesity-induced extensive mammary hyperplasia
Paper: Inhibition of STAT3 signaling blocks obesity-induced mammary hyperplasia in a mouse model. Jeong Won Park, et al. Am J Cancer Res. 2017;7(3):727-739. PMC5385655, F6
Possible Homo sapiens genes, matched automatically to the figure's text: STAT3, CDH1, MMP2

Caption: Schematic representation of the effect of S3I-201 in obesity-induced extensive mammary hyperplasia. Obesity-induced aberrant activation of the STAT3 pathway contributes to the mammary hyperplasia via increased cell proliferation and EMT signals in ThrbPV/PVPten+/- mice. HFD induces elevated leptin to activate STAT3 signaling, resulting in increased cyclin D1, p-Rb, vimentin, and active MMP2 and decreased E-cadherin. All of these STAT3 downstream effectors are reversed by S3I-201 to attenuate STAT3 signaling, leading to reduced cell proliferation and decreased EMT signals.
